A human gene variant entry

## Variations
  mutations; OmimVar: 142704

## Networks
  Histidine metabolism (nt06037)
  Neuroactive ligand signaling (nt06544)

## Diseases
  Tourette syndrome (H00862)

The variant described above: HDC deficiency
KEGG variant 3067v1, Homo sapiens
Type: Loss of function
Gene: HDC  histidine decarboxylase isoform 1

## References
  Ercan-Sencicek AG et al. L-histidine decarboxylase and Tourette's syndrome. N Engl J Med 362:1901-8 (2010) doi:10.1056/NEJMoa0907006
